Organism: Nitrobacter winogradskyi (strain ATCC 25391 / DSM 10237 / CIP 104748 / NCIMB 11846 / Nb-255)

Sub-pathway: L-tryptophan from chorismate
Step 2 of 5: Anthranilate phosphoribosyltransferase, gene trpD (Nwi_1837), UniProt Q3SRJ4, EC 2.4.2.18
  N-(5-phospho-beta-D-ribosyl)anthranilate + diphosphate = 5-phospho-alpha-D-ribose 1-diphosphate + anthranilate [RHEA:11768]
  Cofactors: Mg(2+)
  Function: Catalyzes the transfer of the phosphoribosyl group of 5-phosphorylribose-1-pyrophosphate (PRPP) to anthranilate to yield N-(5'-phosphoribosyl)-anthranilate (PRA).
  Evidence for the pathway: by sequence model
Step 3 of 5: N-(5'-phosphoribosyl)anthranilate isomerase, gene trpF (Nwi_0056), UniProt Q3SWL7, EC 5.3.1.24
  N-(5-phospho-beta-D-ribosyl)anthranilate = 1-(2-carboxyphenylamino)-1-deoxy-D-ribulose 5-phosphate [RHEA:21540]
  Evidence for the pathway: by sequence model
Step 4 of 5: Indole-3-glycerol phosphate synthase, gene trpC (Nwi_1838), UniProt Q3SRJ3, EC 4.1.1.48
  1-(2-carboxyphenylamino)-1-deoxy-D-ribulose 5-phosphate + H(+) = (1S,2R)-1-C-(indol-3-yl)glycerol 3-phosphate + CO2 + H2O [RHEA:23476]
  Evidence for the pathway: by sequence model
Step 5 of 5: Tryptophan synthase alpha chain, gene trpA (Nwi_0054), UniProt Q3SWL9, EC 4.2.1.20
  (1S,2R)-1-C-(indol-3-yl)glycerol 3-phosphate + L-serine = D-glyceraldehyde 3-phosphate + L-tryptophan + H2O [RHEA:10532]
  Function: The alpha subunit is responsible for the aldol cleavage of indoleglycerol phosphate to indole and glyceraldehyde 3-phosphate.
  Evidence for the pathway: by sequence model

Pathway: L-tryptophan biosynthesis (amino-acid biosynthesis) in Nitrobacter winogradskyi (strain ATCC 25391 / DSM 10237 / CIP 104748 / NCIMB 11846 / Nb-255).
